Ivns1abp: innate immunity interactions
Curated in InnateDB. Organism: Mus musculus.

- Complex of 291 interactors (physical association; G3bp1 rna, Mug1 rna, Sepsecs rna, Kif24 rna, Rtn3 rna, Tmem210 rna, Bpifb5 rna, Bcas1 rna, Mamld1 rna, 4933411K16Rik rna, Mfge8 rna, Tead3 rna, Cope rna, P4htm rna, Dnttip1 rna, Rab11fip2 rna, Dnajc10 rna, Src rna, Fbxo28 rna, Fstl4 rna, Mrpl15 rna, Zc3h10 rna, Mob3b rna, Mt4 rna, Bdkrb1 rna, Hmox1 rna, 6030452D12Rik rna, Ubr3 rna, Ikbke rna, Ctnna1 rna, Dcaf7 rna, Kndc1 rna, Camk1g rna, Dcaf5 rna, Hira rna, Ranbp2 rna, Kpnb1 rna, Mink1 rna, BC025446 rna, 1700019G17Rik rna, Ddx17 rna, Taar9 rna, Pgf rna, Mapk8ip2 rna, Rps2 rna, Slc25a4 rna, Chid1 rna, Slc25a1 rna, Pycrl rna, Tmprss3 rna, Gm6460 rna, Draxin rna, Tnxb rna, Fus rna, Rangap1 rna, Stk17b rna, Gtpbp6 rna, Fgfr4 rna, Miox rna, 2310061C15Rik rna, Tnrc6c rna, Nlrc5 rna, Epn1 rna, Dlst rna, Neu1 rna, Asb13 rna, Rere rna, Luc7l2 rna, Srsf1 rna, Ccnc rna, Ebf4 rna, Chd4 rna, Mknk2 rna, Hadh rna, Scarf2 rna, 2310036O22Rik rna, Acsf2 rna, Cxcr4 rna, Ddi2 rna, Mtch2 rna, Zfp692 rna, Ifngr2 rna, March6 rna, Rundc3a rna, Snhg3 rna, Kpna2 rna, Sox15 rna, BC005537 rna, Hdac10 rna, Pcsk7 rna, Npm3 rna, Pfkl rna, Gabarap rna, Serpina10 rna, Ddx51 rna, Sdk2 rna, Csnk1g2 rna, Pi4ka rna, Rnf115 rna, Sumo3 rna, Gnpat rna, Masp2 rna, Tbrg4 rna, Vamp2 rna, Sdf2l1 rna, Alg9 rna, Cth rna, Parvg rna, Tssk5 rna, Sh3rf1 rna, Zranb2 rna, Sec24c rna, Recql5 rna, Psmd6 rna, Parl rna, Rsl24d1 rna, Rnf5 rna, Mdn1 rna, Rab4b rna, Rexo1 rna, Thumpd3 rna, Atp13a2 rna, Pou2af1 rna, Timm23 rna, Chd3 rna, Tmbim6 rna, Ifrd2 rna, Srsf5 rna, Gnas rna, Smg5 rna, Hnrnpab rna, Mal rna, Pex19 rna, Srpr rna, Rnf4 rna, Olfr1163 rna, Traf2 rna, Bap1 rna, Aspa rna, Shisa5 rna, Acaca rna, Ddx50 rna, Olfr684 rna, Rbx1 rna, Coq6 rna, Dtnb rna, Eif4g1 rna, Morc2a rna, Opn5 rna, Anapc2 rna, Lrrc33 rna, Rabggtb rna, Pdia6 rna, Tcf3 rna, Glt8d1 rna, Wdr61 rna, Inhbb rna, Adnp2 rna, Ilf3 rna, Ubp1 rna, Ranbp3 rna, R3hdm1 rna, Mcm7 rna, Xrn2 rna, Hiat1 rna, Mcm4 rna, Pa2g4 rna, P2rx4 rna, Dand5 rna, Slc29a1 rna, Elovl1 rna, Ccna2 rna, Rbm38 rna, Dtymk rna, Appbp2 rna, ORF61 rna, Mef2d rna, Mkrn1 rna, Tkt rna, Ddx49 rna, Dgkz rna, Amy1 rna, Nat10 rna, Ankzf1 rna, Cabin1 rna, Ptp4a2 rna, Lactb2 rna, Pml rna, Imp3 rna, Polr2d rna, Bst2 rna, Emd rna, 2010204K13Rik rna, D4Wsu53e rna, Lrrc71 rna, Rcl1 rna, Arhgap23 rna, Ahcy rna, Bhlhe40 rna, Cyb5r1 rna, Bag3 rna, Ivns1abp rna, Lphn1 rna, Ak2 rna, Spcs3 rna, Tug1 rna, Nedd8 rna, B4galt1 rna, Pitpnm2 rna, 2410001C21Rik rna, Actc1 rna, Rasal1 rna, Rnf123 rna, TDPOZ1 rna, 1300001I01Rik rna, Xrcc6bp1 rna, Rer1 rna, Cyb5b rna, Pcnp rna, Stmn1 rna, Nup62 rna, Gna11 rna, Ncapd2 rna, Dpp7 rna, Vipas39 rna, Arfgap1 rna, Cd72 rna, Mll2 rna, Klhdc2 rna, Mll3 rna, Rmnd1 rna, 2810008D09Rik rna, Wdr77 rna, Slc35c2 rna, Tlk2 rna, Pdcd6 rna, Irf3 rna, Rgl2 rna, Rrnad1 rna, Clk1 rna, BC005624 rna, Zcchc17 rna, Fermt3 rna, Dync1li1 rna, Ing4 rna, Ace rna, Mettl22 rna, Tef rna, Dnaja3 rna, Pafah1b3 rna, Pdcd11 rna, Atp2a1 rna, Sall1 rna, Ctsa rna, Atg4d rna, Rbm6 rna, Slc25a12 rna, Psmb7 rna, Dctn2 rna, Ino80 rna, Chtop rna, Fbxl3 rna, Bmi1 rna, Csnk1d rna, Arl1 rna, Clcn4-2 rna, Tuba3a rna, Oxct1 rna, Trim25 rna, Tbc1d23 rna, Pnp rna, Mbtd1 rna, Trim11 rna, Akt3 rna, Kif1c rna, Prpsap1 rna, Smap2 rna, Larp1 rna, Olfr456 rna, Supt4h1 rna, Spata2 rna, Uhrf1bp1l rna, Sae1 rna). rna immunoprecipitation, B cell, spleen, PMID 23553835